C/EBPalpha-HNF6 complex

Organism: Homo sapiens

Subunits:
CCAAT/enhancer-binding protein alpha (CEBPA, UniProt P49715). Transcription factor that coordinates proliferation arrest and the differentiation of myeloid progenitors, adipocytes, hepatocytes, and cells of the lung and the placenta. Binds directly to the consensus DNA sequence 5'-T[TG]NNGNAA[TG]-3' acting as an activator on distinct target genes (PubMed:11242107). During early embryogenesis, plays essential and redundant functions with CEBPB. Essential for the transition from common myeloid progenitors (CMP) to granulocyte/monocyte progenitors (GMP). Critical for the proper development of the liver and the lung (By similarity). Necessary for terminal adipocyte differentiation, is required for postnatal maintenance of systemic energy homeostasis and lipid storage (By similarity). To regulate these different processes at the proper moment and tissue, interplays with other transcription factors and modulators. Downregulates the expression of genes that maintain cells in an undifferentiated and proliferative state through E2F1 repression, which is critical for its ability to induce adipocyte and granulocyte terminal differentiation. Reciprocally E2F1 blocks adipocyte differentiation by binding to specific promoters and repressing CEBPA binding to its target gene promoters. Proliferation arrest also depends on a functional binding to SWI/SNF complex (PubMed:14660596). In liver, regulates gluconeogenesis and lipogenesis through different mechanisms. To regulate gluconeogenesis, functionally cooperates with FOXO1 binding to IRE-controlled promoters and regulating the expression of target genes such as PCK1 or G6PC. To modulate lipogenesis, interacts and transcriptionally synergizes with SREBF1 in promoter activation of specific lipogenic target genes such as ACAS2. In adipose tissue, seems to act as FOXO1 coactivator accessing to ADIPOQ promoter through FOXO1 binding sites (By similarity).
Hepatocyte nuclear factor 6 (ONECUT1, UniProt Q9UBC0). Transcriptional activator. Binds the consensus sequence 5'-DHWATTGAYTWWD-3' on a variety of gene promoters such as those of HNF3B and TTR. Important for liver genes transcription.